# Sh3rf1 (SH3 domain containing ring finger 1)

Organism: Mus musculus
Source: PhosphoSitePlus regulatory sites

Modified sites with a known effect (1):
- S304 phosphorylation: KNTRKRHsFTSLTMA | process: cell cycle regulation; cell growth, inhibited; cell differentiation, induced; signaling pathway regulation | note: Suppression of JNK signaling | PMID 30361695

Protein type: Adaptor/scaffold; EC 6.3.2.-; EC 6.3.2.19; Ligase; UBIQUITIN LIGASE; Ubiquitin conjugating system; Ubiquitin ligase
UniProt: Q69ZI1
